MTR
Organism: Homo sapiens
Identifier: Q99707
Protein name: Methionine synthase

Regulation collected from pathway and interaction resources:
1. AR (Androgen receptor) regulates transcription of MTR [HTRIdb; PMID 20610535]
2. FOXP3 (Forkhead box protein P3) regulates transcription of MTR [HTRIdb; PMID 20554955]
3. HNF1A (Hepatocyte nuclear factor 1-alpha) induces transcription of MTR [HTRI, HTRIdb, DoRothEA confidence D; PMID 18697801]
4. Small molecules without a cited paper, each acts on MTR: 31703, 457193, 5978 [CancerDrugsDB]
5. Binding partners, no direction known: MTRR [DIP, HINT; PMID 16769880, 17477549]

Intercellular roles and location: intracellular, receptor